(5,6-dimethoxyindan-2-yl)dipropylamine
Mus musculus, Comparative Toxicogenomics Database, MeSH C086335

Effects on cell and tissue processes:
- (5,6-dimethoxyindan-2-yl)dipropylamine results in decreased behavioral response to ethanol (PMID 24584330)
